Organism: Shewanella sp. (strain W3-18-1)

Member: 4-hydroxybenzoate octaprenyltransferase, gene ubiA (Sputw3181_0569), UniProt A1RFH5, EC 2.5.1.39
  all-trans-octaprenyl diphosphate + 4-hydroxybenzoate = 4-hydroxy-3-(all-trans-octaprenyl)benzoate + diphosphate [RHEA:27782]
  Cofactors: Mg(2+)
  Location: Cell inner membrane; Multi-pass membrane protein
  Function: Catalyzes the prenylation of para-hydroxybenzoate (PHB) with an all-trans polyprenyl group. Mediates the second step in the final reaction sequence of ubiquinone-8 (UQ-8) biosynthesis, which is the condensation of the polyisoprenoid side chain with PHB, generating the first membrane-bound Q intermediate 3-octaprenyl-4-hydroxybenzoate.
  Evidence for the pathway: by sequence model
Member: Probable chorismate pyruvate-lyase, gene ubiC (Sputw3181_3946), UniProt A1RQ05, EC 4.1.3.40
  chorismate = 4-hydroxybenzoate + pyruvate [RHEA:16505]
  Location: Cytoplasm
  Evidence for the pathway: by sequence model
Member: 3-octaprenyl-4-hydroxybenzoate carboxy-lyase, gene ubiD (Sputw3181_0589), UniProt A1RFJ5, EC 4.1.1.98
  a 4-hydroxy-3-(all-trans-polyprenyl)benzoate + H(+) = a 2-(all-trans-polyprenyl)phenol + CO2 [RHEA:41680]
  Cofactors: prenylated FMN, Mn(2+)
  Location: Cell membrane; Peripheral membrane protein
  Function: Catalyzes the decarboxylation of 3-octaprenyl-4-hydroxy benzoate to 2-octaprenylphenol, an intermediate step in ubiquinone biosynthesis.
  Evidence for the pathway: by sequence model
Member: Ubiquinone/menaquinone biosynthesis C-methyltransferase UbiE, gene ubiE (Sputw3181_3664), UniProt A1RP78, EC 2.1.1.163, 2.1.1.201
  a 2-demethylmenaquinol + S-adenosyl-L-methionine = a menaquinol + S-adenosyl-L-homocysteine + H(+) [RHEA:42640]
  a 2-methoxy-6-(all-trans-polyprenyl)benzene-1,4-diol + S-adenosyl-L-methionine = a 5-methoxy-2-methyl-3-(all-trans-polyprenyl)benzene-1,4-diol + S-adenosyl-L-homocysteine + H(+) [RHEA:28286]
  Evidence for the pathway: by sequence model
Member: Ubiquinone biosynthesis O-methyltransferase, gene ubiG (Sputw3181_1941), UniProt A1RJD1, EC 2.1.1.222, 2.1.1.64
  a 3-demethylubiquinol + S-adenosyl-L-methionine = a ubiquinol + S-adenosyl-L-homocysteine + H(+) [RHEA:44380]
  a 3-(all-trans-polyprenyl)benzene-1,2-diol + S-adenosyl-L-methionine = a 2-methoxy-6-(all-trans-polyprenyl)phenol + S-adenosyl-L-homocysteine + H(+) [RHEA:31411]
  Evidence for the pathway: by sequence model
Regulator: Probable protein kinase UbiB, gene ubiB (Sputw3181_3666), UniProt A1RP80, EC 2.7.-.-
  Location: Cell inner membrane; Multi-pass membrane protein
  Function: Is probably a protein kinase regulator of UbiI activity which is involved in aerobic coenzyme Q (ubiquinone) biosynthesis.

Pathway: ubiquinone biosynthesis (cofactor biosynthesis) in Shewanella sp. (strain W3-18-1).
